# ERBIN
Organism: Homo sapiens

Complexes listed under this subunit:
- ERBB2, ERBIN [PDB; PDB:1mfg, PDB:1mfl]
- ERBIN x2 [PDB; PDB:6ubh, PDB:6q0u, PDB:6q0m, PDB:6q0n, PDB:2h3l]